# Exopolysaccharide biosynthesis
KEGG reference pathway map00543
Class: Metabolism > Glycan biosynthesis and metabolism

Extracellular polysaccharides or exopolysaccharides (EPS) are diverse macromolecules synthesized by microorganisms and secreted into the surrounding environment. Major parts of biofilms for bacterial communities are formed by exopolysaccharides, such as colonic acid, alginate, Psl polysaccharide, poly-N-acetyl-glucosamine and vibrio polysaccharide. Other examples of EPSs include amylovoran and stewartan in plant-pathogenic bacteria, as well as industrially used xanthan.

[Orthologs on the map]
* serine O-acetyltransferase (cysE, K00640) [EC 2.3.1.30]: E. coli cysE
* UDP-GlcNAc:undecaprenyl-phosphate/decaprenyl-phosphate GlcNAc-1-phosphate transferase (wecA, tagO, K02851) [EC 2.7.8.33, 2.7.8.35]: E. coli rfe
* UDP-N-acetyl-D-mannosaminouronate:lipid I N-acetyl-D-mannosaminouronosyltransferase (wecG, rffM, K02852) [EC 2.4.1.180]: E. coli rffM
* putative colanic acid biosynthesis glycosyltransferase WcaI (wcaI, K03208): E. coli wcaI
* undecaprenyl-phosphate glucose phosphotransferase (wcaJ, K03606) [EC 2.7.8.31]: E. coli wcaJ
* putative colanic acid biosynthesis acetyltransferase WcaF (wcaF, K03818) [EC 2.3.1.-]: E. coli wcaF
* putative colanic acid biosynthesis acetyltransferase WcaB (wcaB, K03819) [EC 2.3.1.-]: E. coli wcaB
* poly-beta-1,6-N-acetyl-D-glucosamine synthase (pgaC, icaA, K11936) [EC 2.4.1.-]: E. coli pgaC
* biofilm PGA synthesis protein PgaD (pgaD, K11937): E. coli pgaD
* dTDP-N-acetylfucosamine:lipid II N-acetylfucosaminyltransferase (wecF, rffT, K12582) [EC 2.4.1.325]: E. coli wecF
* undecaprenyl-phosphate glucose phosphotransferase (gumD, K13656) [EC 2.7.8.31]
* alpha-1,3-mannosyltransferase (gumH, aceA, K13657) [EC 2.4.1.252]
* beta-1,4-mannosyltransferase (gumI, K13658) [EC 2.4.1.251]
* 2-beta-glucuronyltransferase (gumK, K13659) [EC 2.4.1.264]
* beta-1,4-glucosyltransferase (gumM, K13660) [EC 2.4.1.-]
* acyltransferase (gumF, K13663) [EC 2.3.1.-]
* acyltransferase (gumG, K13664) [EC 2.3.1.-]
* pyruvyltransferase (gumL, K13665)
* putative colanic acid biosynthesis glycosyltransferase WcaE (wcaE, K13683) [EC 2.4.-.-]: E. coli wcaE
* putative colanic acid biosynthesis glycosyltransferase WcaC (wcaC, K13684) [EC 2.4.-.-]: E. coli wcaC
* succinoglycan biosynthesis protein ExoO (exoO, K16555) [EC 2.4.-.-]
* succinoglycan biosynthesis protein ExoM (exoM, K16556) [EC 2.4.-.-]
* succinoglycan biosynthesis protein ExoA (exoA, K16557) [EC 2.4.-.-]
* succinoglycan biosynthesis protein ExoL (exoL, K16558) [EC 2.-.-.-]
* succinoglycan biosynthesis protein ExoH (exoH, K16560)
* succinoglycan biosynthesis protein ExoW (exoW, K16562) [EC 2.4.-.-]
* succinoglycan biosynthesis protein ExoV (exoV, K16563)
* succinoglycan biosynthesis protein ExoU (exoU, K16564) [EC 2.4.-.-]
* exopolysaccharide production protein ExoY (exoY, K16566)
* exopolysaccharide production protein ExoZ (exoZ, K16568)
* amylovoran/stewartan biosynthesis glycosyltransferase AmsB/CpsE (amsB, cpsE, K16700) [EC 2.4.-.-]
* amylovoran biosynthesis glycosyltransferase AmsD (amsD, K16701) [EC 2.4.-.-]
* amylovoran biosynthesis glycosyltransferase AmsE (amsE, K16702) [EC 2.4.-.-]
* colanic acid/amylovoran/stewartan biosynthesis glycosyltransferase WcaL/AmsK/CpsK (wcaL, amsK, K16703) [EC 2.4.-.-]: E. coli wcaL
* UDP-galactose-lipid carrier transferase (amsG, cpsA, K16707)
* colanic acid/amylovoran biosynthesis protein WcaK/AmsJ (wcaK, amsJ, K16710): E. coli wcaK
* mannuronan synthase (alg8, K19290) [EC 2.4.1.33]
* mannuronan synthase (alg44, K19291) [EC 2.4.1.33]
* alginate biosynthesis protein AlgX (algX, K19293)
* alginate O-acetyltransferase complex protein AlgI (algI, K19294)
* alginate O-acetyltransferase complex protein AlgJ (algJ, K19295)
* alginate O-acetyltransferase complex protein AlgF (algF, K19296)
* polysaccharide biosynthesis protein VpsD (vpsD, epsF, K20921)
* polysaccharide biosynthesis protein VpsI (vpsI, K20922)
* polysaccharide biosynthesis protein PslA (pslA, K20997)
* polysaccharide biosynthesis protein PslF (pslF, K20999)
* polysaccharide biosynthesis protein PslH (pslH, K21001)
* polysaccharide biosynthesis protein PslI (pslI, K21002)
* exopolysaccharide glucosyl ketal-pyruvate-transferase (pssM, K21154) [EC 2.5.1.98]
* poly-beta-1,6-N-acetyl-D-glucosamine synthesis protein (icaD, K21461)
* polysaccharide biosynthesis protein PslC (pslC, K25205)
* putative colanic acid biosynthesis glycosyltransferase WcaA (wcaA, K25875): E. coli wcaA
* polysaccharide biosynthesis protein VpsK (vpsK, K25886)
* undecaprenyl-phosphate glucose phosphotransferase (aceA, K25887) [EC 2.7.8.31]
* beta-1,4-glucosyltransferase (aceB, K25888) [EC 2.4.1.-]
* glucosyltransferase (aceQ, K25889)
* beta-1,6-glucosyltransferase (aceP, K25890)
* rhamnosyltransferase (aceR, K25891)
* acyltransferase (aceI, K25892)
* acidic exopolysaccharide biosynthesis protein PssA (pssA, K25902)
* exopolysaccharide biosynthesis glucuronosyltransferase PssD (pssD, K25903)
* exopolysaccharide biosynthesis glucuronosyltransferase PssE (pssE, K25904)
* exopolysaccharide biosynthesis glycosyltransferase PssC (pssC, K25905)
* exopolysaccharide biosynthesis glucosyltransferase PssS (pssS, K25906) [EC 2.4.1.-]
* exopolysaccharide biosynthesis glycosyltransferase PssF (pssF, K25907)
* exopolysaccharide biosynthesis glycosyltransferase PssI (pssI, K25908)
* exopolysaccharide biosynthesis glycosyltransferase PssG (pssG, K25909)
* exopolysaccharide biosynthesis glycosyltransferase PssH (pssH, K25910)
* exopolysaccharide biosynthesis galactosyltransferase PssJ (pssJ, K25911)
* exopolysaccharide acyltransferase PssR (pssR, K25912)
* exopolysaccharide biosynthesis protein PssK (pssK, K25913)
* stewartan biosynthesis glycosyltransferase CpsG (cpsG, K25957)
* stewartan biosynthesis galactosyltransferase CpsF (cpsF, K25958)

[Related pathways]
* Biofilm formation - Pseudomonas aeruginosa (map02025)
* Biofilm formation - Escherichia coli (map02026)
* Biofilm formation - Vibrio cholerae (map05111)

[References]
* Stevenson G et al. Organization of the Escherichia coli K-12 gene cluster responsible for production of the extracellular polysaccharide colanic acid. J Bacteriol 178:4885-93 (1996) PMID:8759852
* Whitfield C. Biosynthesis and assembly of capsular polysaccharides in Escherichia coli. Annu Rev Biochem 75:39-68 (2006) doi:10.1146/annurev.biochem.75.103004.142545
* Wang C et al. Colanic acid biosynthesis in Escherichia coli is dependent on lipopolysaccharide structure and glucose availability. Microbiol Res 239:126527 (2020) doi:10.1016/j.micres.2020.126527
* Meredith TC et al. Modification of lipopolysaccharide with colanic acid (M-antigen) repeats in Escherichia coli. J Biol Chem 282:7790-8 (2007) doi:10.1074/jbc.M611034200
* Patel KB et al. Functional characterization of UDP-glucose:undecaprenyl-phosphate glucose-1-phosphate transferases of Escherichia coli and Caulobacter crescentus. J Bacteriol 194:2646-57 (2012) doi:10.1128/JB.06052-11
* Rahman A et al. Identification of the structural gene for the TDP-Fuc4NAc:lipid II Fuc4NAc transferase involved in synthesis of enterobacterial common antigen in Escherichia coli K-12. J Bacteriol 183:6509-16 (2001) doi:10.1128/JB.183.22.6509-6516.2001
* Meier-Dieter U et al. Nucleotide sequence of the Escherichia coli rfe gene involved in the synthesis of enterobacterial common antigen. Molecular cloning of the rfe-rff gene cluster. J Biol Chem 267:746-53 (1992) PMID:1730666
* Maciejewska A et al. Lipopolysaccharide-Linked Enterobacterial Common Antigen (ECALPS) Occurs in Rough Strains of Escherichia coli R1, R2, and R4. Int J Mol Sci 21:E6038 (2020) doi:10.3390/ijms21176038
* Rai AK and Mitchell AM. Enterobacterial Common Antigen: Synthesis and Function of an Enigmatic Molecule. mBio 11:e01914-20 (2020) doi:10.1128/mBio.01914-20
* Urtuvia V et al. Bacterial alginate production: an overview of its biosynthesis and potential industrial production. World J Microbiol Biotechnol 33:198 (2017) doi:10.1007/s11274-017-2363-x
* Oglesby LL et al. Membrane topology and roles of Pseudomonas aeruginosa Alg8 and Alg44 in alginate  polymerization. Microbiology 154:1605-15 (2008) doi:10.1099/mic.0.2007/015305-0
* Franklin MJ and Ohman DE. Mutant analysis and cellular localization of the AlgI, AlgJ, and AlgF proteins required for O acetylation of alginate in Pseudomonas aeruginosa. J Bacteriol 184:3000-7 (2002) doi:10.1128/JB.184.11.3000-3007.2002
* Riley LM et al. Structural and functional characterization of Pseudomonas aeruginosa AlgX: role of AlgX in alginate acetylation. J Biol Chem 288:22299-314 (2013) doi:10.1074/jbc.M113.484931
* Jackson KD et al. Identification of psl, a locus encoding a potential exopolysaccharide that is essential for Pseudomonas aeruginosa PAO1 biofilm formation. J Bacteriol 186:4466-75 (2004) doi:10.1128/JB.186.14.4466-4475.2004
* Byrd MS et al. Genetic and biochemical analyses of the Pseudomonas aeruginosa Psl exopolysaccharide reveal overlapping roles for polysaccharide synthesis enzymes in Psl and LPS production. Mol Microbiol 73:622-38 (2009) doi:10.1111/j.1365-2958.2009.06795.x
* Franklin MJ et al. Biosynthesis of the Pseudomonas aeruginosa Extracellular Polysaccharides, Alginate, Pel, and Psl. Front Microbiol 2:167 (2011) doi:10.3389/fmicb.2011.00167
* Gerke C et al. Characterization of the N-acetylglucosaminyltransferase activity involved in the biosynthesis of the Staphylococcus epidermidis polysaccharide intercellular adhesin. J Biol Chem 273:18586-93 (1998) PMID:9660830
* Wang X et al. The pgaABCD locus of Escherichia coli promotes the synthesis of a polysaccharide adhesin required for biofilm formation. J Bacteriol 186:2724-34 (2004) doi:10.1128/JB.186.9.2724-2734.2004
* Itoh Y et al. Roles of pgaABCD genes in synthesis, modification, and export of the Escherichia coli biofilm adhesin poly-beta-1,6-N-acetyl-D-glucosamine. J Bacteriol 190:3670-80 (2008) doi:10.1128/JB.01920-07
* Yildiz F et al. Structural characterization of the extracellular polysaccharide from Vibrio cholerae O1 El-Tor. PLoS One 9:e86751 (2014) doi:10.1371/journal.pone.0086751
* Fong JC et al. Role of Vibrio polysaccharide (vps) genes in VPS production, biofilm formation and Vibrio cholerae pathogenesis. Microbiology 156:2757-69 (2010) doi:10.1099/mic.0.040196-0
* Griffin AM et al. Genetic analysis of the acetan biosynthetic pathway in Acetobacter xylinum: nucleotide sequence analysis of the aceB, aceC, aceD and aceE genes. DNA Seq 6:275-84 (1996) PMID:8988363
* Trcek J et al. Acetan and Acetan-Like Polysaccharides: Genetics, Biosynthesis, Structure, and Viscoelasticity. Polymers (Basel) 13:815 (2021) doi:10.3390/polym13050815
* Ojinnaka C et al. Structure and conformation of acetan polysaccharide. Int J Biol Macromol 19:149-56 (1996) PMID:8910054
* Colquhoun IJ et al. NMR studies of acetan and the related bacterial polysaccharide, CR1/4, produced by a mutant strain of Acetobacter xylinum. Carbohydr Res 269:319-31 (1995) PMID:7780996
* Becker A et al. Xanthan gum biosynthesis and application: a biochemical/genetic perspective. Appl Microbiol Biotechnol 50:145-52 (1998) PMID:9763683
* Stankowski JD et al. Location of a second O-acetyl group in xanthan gum by the reductive-cleavage method. Carbohydr Res 241:321-6 (1993) PMID:8472258
* Wu D et al. Genetic control and regulatory mechanisms of succinoglycan and curdlan biosynthesis in genus Agrobacterium. Appl Microbiol Biotechnol 100:6183-6192 (2016) doi:10.1007/s00253-016-7650-1
* Glucksmann MA et al. Family of glycosyl transferases needed for the synthesis of succinoglycan by Rhizobium meliloti. J Bacteriol 175:7033-44 (1993) PMID:8226645
* Becker A. Challenges and perspectives in combinatorial assembly of novel exopolysaccharide biosynthesis pathways. Front Microbiol 6:687 (2015) doi:10.3389/fmicb.2015.00687
* Reuber TL and Walker GC. Biosynthesis of succinoglycan, a symbiotically important exopolysaccharide of Rhizobium meliloti. Cell 74:269-80 (1993) PMID:8343955
* Skorupska A et al. Rhizobial exopolysaccharides: genetic control and symbiotic functions. Microb Cell Fact 5:7 (2006) doi:10.1186/1475-2859-5-7
* Acosta-Jurado S et al. Rhizobial Exopolysaccharides: Genetic Regulation of Their Synthesis and Relevance in Symbiosis with Legumes. Int J Mol Sci 22:6233 (2021) doi:10.3390/ijms22126233
* Marczak M et al. PssJ Is a Terminal Galactosyltransferase Involved in the Assembly of the Exopolysaccharide Subunit in Rhizobium Leguminosarum bv. Trifolii. Int J Mol Sci 21:E7764 (2020) doi:10.3390/ijms21207764
* Nimtz M et al. Structure of amylovoran, the capsular exopolysaccharide from the fire blight pathogen Erwinia amylovora. Carbohydr Res 287:59-76 (1996) PMID:8765060
* Nimtz M et al. Structure of stewartan, the capsular exopolysaccharide from the corn pathogen Erwinia stewartii. Carbohydr Res 288:189-201 (1996) PMID:8765731
* PubMed ids linked to this entry: 11673418, 12003941, 15090514, 15231778, 16483356, 16756484, 17227761, 1730666, 18359807, 18524915, 19659934, 20466768, 21991261, 22408159, 23779107, 24520310, 26217319, 27255488, 28988302, 7780996, 8226645, 8343955, 8472258, 9660830, 9763683, 8759852, 8765060, 8765731, 8910054, 8988363, 32590169, 32788387, 32839412, 33092221, 33799945, 34207734
